((3-methoxythiophen-2-yl)methyl)((2-(9-(pyridin-2-yl)-6-oxaspiro(4.5)decan-9-yl)ethyl))amine
Rattus norvegicus, Comparative Toxicogenomics Database, MeSH C586842

((3-methoxythiophen-2-yl)methyl)((2-(9-(pyridin-2-yl)-6-oxaspiro(4.5)decan-9-yl)ethyl))amine binds to protein:
- Oprm1 (PMID 23300227)

Effects on cell and tissue processes:
- [OPRM1 protein co-treated with ((3-methoxythiophen-2-yl)methyl)((2-(9-(pyridin-2-yl)-6-oxaspiro(4.5)decan-9-yl)ethyl))amine] results in increased cAMP biosynthetic process (PMID 23300227)
